Causal activity model. Organism: Mus musculus.

1. activity of Pomgnt1 [mutant phenotype: PMID 21129441]
   occurs in: retina outer plexiform layer [PMID 21129441]
   is causally upstream of or within step 2 (gene expression) [mutant phenotype: PMID 21129441]
2. gene expression
   input: Egflam [PMID 21129441]
3. activity of Large1 [mutant phenotype: PMID 21129441]
   occurs in: retina outer plexiform layer [PMID 21129441]
   is causally upstream of or within step 4 (gene expression) [mutant phenotype: PMID 21129441]
4. gene expression
   input: Egflam [PMID 21129441]
5. activity of Large1 [mutant phenotype: PMID 21129441]
   is causally upstream of or within step 6 (regulation of protein binding) [mutant phenotype: PMID 21129441]
6. regulation of protein binding
   pikachurin-α-dystroglycan interactions
7. activity of Large1 [mutant phenotype: PMID 21129441]
   is causally upstream of or within step 8 (glycoprotein biosynthetic process) [mutant phenotype: PMID 21129441]
8. glycoprotein biosynthetic process
9. activity of Dag1 [direct assay: PMID 21129441]
   occurs in: photoreceptor ribbon synapse [PMID 21129441]
10. activity of Egflam [direct assay: PMID 21129441]
   occurs in: photoreceptor ribbon synapse [PMID 21129441]
11. protein binding, enabled by Egflam [physical interaction: PMID 21129441]
12. protein binding, enabled by Dag1 [physical interaction: PMID 21129441]
Other statements:
- Large1
- molecular_function
- regulation of protein binding

Gene products: Dag1, Egflam, Large1, Pomgnt1

Model: Large1 mouse PMID:21129441